Mitochondrial membrane
Mus musculus, MitoCarta3.0 (Rath et al. 2021, PMID:33174596)

Parent terms: is a MitoCarta3.0 mitochondrial proteome

Members (37):
- Mtfr1 (mitochondrial fission regulator 1)
- Abcd2 (ATP-binding cassette, sub-family D member 2)
- Mtfr2 (mitochondrial fission regulator 2)
- Dcakd (dephospho-CoA kinase domain containing)
- Adcy10 (adenylate cyclase 10)
- Prxl2a (peroxiredoxin like 2A)
- Mgarp (mitochondria localized glutamic acid rich protein)
- Aifm2 (apoptosis-inducing factor, mitochondrion-associated 2)
- Abcd3 (ATP-binding cassette, sub-family D member 3)
- Sptlc2 (serine palmitoyltransferase, long chain base subunit 2)
- Ccdc127 (coiled-coil domain containing 127)
- Mtfp1 (mitochondrial fission process 1)
- Armcx2 (armadillo repeat containing, X-linked 2)
- Htatip2 (HIV-1 Tat interactive protein 2)
- Slc25a54 (solute carrier family 25, member 54)
- Aldh3a2 (aldehyde dehydrogenase family 3, subfamily A2)
- Abca9 (ATP-binding cassette, sub-family A member 9)
- Stom (stomatin)
- Dhrs7b (dehydrogenase/reductase 7B)
- Pex11b (peroxisomal biogenesis factor 11 beta)
- Dnajc4 (DnaJ heat shock protein family (Hsp40) member C4)
- Comtd1 (catechol-O-methyltransferase domain containing 1)
- Nat8l (N-acetyltransferase 8-like)
- Coxfa4l3 (cytochrome c oxidase associated subunit FA4L3)
- Gpam (glycerol-3-phosphate acyltransferase, mitochondrial)
- Plgrkt (plasminogen receptor, C-terminal lysine transmembrane protein)
- Mgst1 (microsomal glutathione S-transferase 1)
- Tdrkh (tudor and KH domain containing protein)
- Comt (catechol-O-methyltransferase)
- Ifi27 (interferon, alpha-inducible protein 27)
- Letmd1 (LETM1 domain containing 1)
- Smim26 (small integral membrane protein 26)
- Rdh14 (retinol dehydrogenase 14 (all-trans and 9-cis))
- Armcx6 (armadillo repeat containing, X-linked 6)
- Tmem205 (transmembrane protein 205)
- Gykl1 (glycerol kinase-like 1)
- Abcd1 (ATP-binding cassette, sub-family D member 1)
